Reaction: H2O + Benzyloxycarbonyl-Lys-thiobenzyl ester <-> Benzylthiol + Benzyloxycarbonyl-Lys (SABIO-RK)

Homo sapiens: cathepsin G (EC 3.4.21.20). Source: Identification of the U-937 membrane-associated proteinase interacting with the V3 loop of HIV-1 gp120 as cathepsin G (PMID 8194606).
  - H2O + Benzyloxycarbonyl-Lys-thiobenzyl ester => Benzylthiol + Benzyloxycarbonyl-Lys; tissue monocyte; rate law Michaelis-Menten; 25 °C; Vmax 4.2e-07 M s^-1, concentration(Benzyloxycarbonyl-Lys-thiobenzyl ester) 0.00025 to 0.001125 M, kcat/Km(Benzyloxycarbonyl-Lys-thiobenzyl ester) 4.1e+04 M^-1 s^-1, Km(Benzyloxycarbonyl-Lys-thiobenzyl ester) 0.00115 M, concentration(unknown compound) 9e-09 M, kcat 46 s^-1
Homo sapiens: cathepsin G (EC 3.4.21.20), CTSG (P08311). Source: Identification of the U-937 membrane-associated proteinase interacting with the V3 loop of HIV-1 gp120 as cathepsin G (PMID 8194606).
  - Benzyloxycarbonyl-Lys-thiobenzyl ester + H2O => Benzyloxycarbonyl-Lys + Benzylthiol; tissue leukocyte; rate law Michaelis-Menten; 25 °C; concentration(unknown compound) 9e-09 M, Vmax 1.25e-06 M s^-1, kcat/Km(Benzyloxycarbonyl-Lys-thiobenzyl ester) 2.1e+04 M^-1 s^-1, kcat 16 s^-1, concentration(Benzyloxycarbonyl-Lys-thiobenzyl ester) 0.00025 to 0.001125 M, Km(Benzyloxycarbonyl-Lys-thiobenzyl ester) 0.00076 M
Rattus norvegicus: trypsin (EC 3.4.21.4), Prss2 (P00763). Source: Activating a zymogen without proteolytic processing: mutation of Lys15 and Asn194 activates trypsinogen (PMID 9819212).
  - H2O + Benzyloxycarbonyl-Lys-thiobenzyl ester => Benzyloxycarbonyl-Lys + Benzylthiol; concentration(Benzyloxycarbonyl-Lys-thiobenzyl ester) 3e-05 to 0.0015 M, Km(Benzyloxycarbonyl-Lys-thiobenzyl ester) 0.008 M, kcat 0.1 s^-1, kcat/Km(Benzyloxycarbonyl-Lys-thiobenzyl ester) 1.6 ± 0.4 M^-1 s^-1